Curated chemical-gene interactions, Comparative Toxicogenomics Database
Organism: Rattus norvegicus

The compound results in increased expression of mRNA:
- Sod1, Sod2 (PMID 17185614)

Compound: tetradecylselenoacetic acid (MeSH C410666)
